# LuxR family transcriptional regulator, alkane degradation pathway regulator
KEGG ortholog K21748
Symbol: alkS

## Functional classification
- KEGG Orthology (KO) > Brite Hierarchies > Protein families: genetic information processing > Transcription factors
- Transcription factors > Prokaryotic type > Helix-turn-helix > LuxR family

## Cross-references
- COG: COG2909

## References
- Panke S et al. An alkane-responsive expression system for the production of fine chemicals Appl Environ Microbiol 65:2324-32 (1999) doi:10.1128/AEM.65.6.2324-2332.1999
- Eggink G et al. Structure of the Pseudomonas putida alkBAC operon. Identification of transcription and translation products. J Biol Chem 262:6400-6 (1987) PMID:3032966
- van Beilen JB et al. Characterization of two alkane hydroxylase genes from the marine hydrocarbonoclastic bacterium Alcanivorax borkumensis. Environ Microbiol 6:264-73 (2004) doi:10.1111/j.1462-2920.2004.00567.x
- van Beilen JB et al. Analysis of Pseudomonas putida alkane-degradation gene clusters and flanking insertion sequences: evolution and regulation of the alk genes. Microbiology 147:1621-30 (2001) doi:10.1099/00221287-147-6-1621
